Cyclin A/B1/B2 associated events during G2/M transition (part 2 of 2)

Organism: Homo sapiens
Source: Reactome R-HSA-69273

Part of: G2/M Transition

Steps in order, 35 in all:

Step 34: PP2A methylation by LCMT1
Inputs: SAM + PP2A with regulatory subunit B alpha or B" beta
Outputs: MeL-PP2A + SAH
Takes place in: nucleoplasm
Enzyme or catalyst: LCMT1, protein C-terminal leucine carboxyl O-methyltransferase activity (EC 2.1.1.233)
Reversible methylation of the PP2A C subunit is a highly conserved and essential regulatory mechanism (Lee et al. 1996). Methylation of the carboxy-termius of PP2A C enhances the affinity of the PP2A core enzyme for some regulatory subunits (Xing et al. 2008). Changes in PP2A methylation appear to regulate formation of PP2A complexes and alter the specificity of PP2A phosphatase activity (Mumby 2001). Blockade of PP2A methylation in yeast causes a set of phenotypes that are consistent with decreased formation of PP2A holoenzymes (Wu et al. 2000). Reversible methylation of PP2A is catalyzed by two highly conserved enzymes, a 38 kDa leucine carboxyl methyltransferase (LCMT1) (De Baere et al. 1999, Lee & Stock 1993) and a 42 kDa methylesterase (PPME1) (Lee et al. 1996, Ogris et al. 1999). PP2A carboxy-methylation by LCMT1 requires an active PP2A conformation and is significantly facilitated by the PP2A scaffold (or A) subunit (Stanevich et al. 2011, Stanevich et al. 2014). LCMT1 also methylates the PP2A-like phosphatases PP4 and PP6 (Hwang et al. 2016). PPME1 catalyzes removal of the methyl group, thus reversing the activity of LCMT1 (Lee et al. 1996). Overexpression of yeast PPME caused phenotypes similar to those associated with loss of the methyltransferase gene (Wu et al. 2000).
Methylation and demethylation are spatially separated within mammalian cells, as the majority of LCMT1 is cytoplasmic and PPME1 predominantly localizes in the nucleus (Longin et al. 2008). In mammalian cells, LCMT1 knockdown results in apoptotic cell death (Longin et al. 2007). In mice, LCMT1 or PPME1 knockout are lethal (Lee & Pallas 2007, Ortega-Gutiérrez et al. 2008). Methylation levels of PP2A change during the cell cycle, suggesting a critical role of methylation in cell-cycle regulation (Turowski et al. 1995, Lee & Pallas 2007). Regulation of PP2A methylation by LCMT1 and PPME1 plays a critical role in differentiation of neuroblastoma cells (Sontag et al. 2010). Decreased PP2A methylation in Alzheimer’s and Parkinson’s disease patients contributes to PP2A inactivation and increased phosphorylation of tau and alpha-synuclein (Sontag & Sontag 2014, Park et al. 2016). PPME1 may also inhibit PP2A by sequestration (Longin et al. 2004) and/or by evicting catalytic metal ions from the PP2A active site (Xing et al. 2008). As such, increased PPME1 expression suppresses PP2A tumor suppressive function and promotes oncogenic MAPK/ERK and AKT pathway activities in various cancer types (Kaur & Westermarck 2016). PPME1 may also protect PP2A from ubiquitin/proteasome degradation (Yabe et al. 2015).
Where:
  SAM = S-adenosyl-L-methionine zwitterion
  PP2A with regulatory subunit B alpha or B" beta = complex of PP2A-subunit A, PPP2R3B,PPP2R2A, PP2A-catalytic subunit C
  PP2A-subunit A = any of PPP2R1A, PPP2R1B
  PPP2R3B,PPP2R2A = any of PPP2R3B, PPP2R2A
  PP2A-catalytic subunit C = any of PPP2CA, PPP2CB
  MeL-PP2A = complex of PP2A-subunit A, PPP2R3B,PPP2R2A, MeL-PPP2CA,MeL-PPP2CB
  MeL-PPP2CA,MeL-PPP2CB = any of MeL-PPP2CA, MeL-PPP2CB
  MeL-PPP2CA: with N-methyl-L-leucine at 309
  MeL-PPP2CB: with N-methyl-L-leucine at 309
  SAH = S-adenosyl-L-homocysteine zwitterion
References, PMID: 27752512, 8650216, 7721943, 27913678, 10600115, 21044074, 11060018, 10318862, 18291659, 24466300, 18394995, 26678046, 17803990, 18596935, 8396127, 14748741, 11752649, 21292165, 27507813, 17635907, 17724024
Followed by: step 35

Step 35: PP2A demethylation by PPME1
Inputs: MeL-PP2A + H2O
Outputs: PP2A with regulatory subunit B alpha or B" beta + methanol
Takes place in: nucleoplasm
Enzyme or catalyst: PPME1, protein methylesterase activity (EC 3.1.1.89)
The reversible methylation of the PP2A C subunit is a highly conserved and essential regulatory mechanism (Lee et al. 1996). Methylation of the carboxy-termius of PP2A C enhances the affinity of the PP2A core enzyme for some regulatory subunits (Xing et al. 2008). Changes in PP2A methylation appear to regulate formation of PP2A complexes and alter the specificity of PP2A phosphatase activity (Mumby 2001). Blockade of PP2A methylation in yeast causes a set of phenotypes that are consistent with decreased formation of PP2A holoenzymes (Wu et al. 2000). Reversible methylation of PP2A is catalyzed by two highly conserved enzymes, a 38 kDa leucine carboxyl methyltransferase (LCMT1) (De Baere et al. 1999, Lee & Stock 1993) and a 42 kDa methylesterase (PPME1) (Lee et al. 1996, Ogris et al. 1999). PP2A carboxy-methylation by LCMT1 requires an active PP2A conformation and is significantly facilitated by the PP2A scaffold (or A) subunit (Stanevich et al. 2011, Stanevich et al. 2014). LCMT1 also methylates the PP2A-like phosphatases PP4 and PP6 (Hwang et al. 2016). PPME1 catalyzes removal of the methyl group, thus reversing the activity of LCMT1 (Lee et al. 1996). Overexpression of yeast PPME caused phenotypes similar to those associated with loss of the methyltransferase gene (Wu et al. 2000).
Methylation and demethylation are spatially separated within mammalian cells, as the majority of LCMT1 is cytoplasmic and PPME1 predominantly localizes in the nucleus (Longin et al. 2008). In mammalian cells, LCMT1 knockdown results in apoptotic cell death (Longin et al. 2007). In mice, LCMT1 or PPME1 knockout are lethal (Lee & Pallas 2007, Ortega-Gutiérrez et al. 2008). Methylation levels of PP2A change during the cell cycle, suggesting a critical role of methylation in cell-cycle regulation (Turowski et al. 1995, Lee & Pallas 2007). Regulation of PP2A methylation by LCMT1 and PPME1 plays a critical role in differentiation of neuroblastoma cells (Sontag et al. 2010). Decreased PP2A methylation in Alzheimer’s and Parkinson’s disease patients contributes to PP2A inactivation and increased phosphorylation of tau and alpha-synuclein (Sontag & Sontag 2014, Park et al. 2016). PPME1 may also inhibit PP2A by sequestration (Longin et al. 2004) and/or by evicting catalytic metal ions from the PP2A active site (Xing et al. 2008). As such, increased PPME1 expression suppresses PP2A tumor suppressive function and promotes oncogenic MAPK/ERK and AKT pathway activities in various cancer types (Kaur & Westermarck 2016). PPME1 may also protect PP2A from ubiquitin/proteasome degradation (Yabe et al. 2015).
References, PMID: 27752512, 8650216, 7721943, 27913678, 21044074, 10600115, 11060018, 10318862, 18291659, 24466300, 18394995, 26678046, 17803990, 18596935, 8396127, 14748741, 11752649, 21292165, 27507813, 17635907, 17724024

Members (32): BORA, CCNA1, CCNA2, CCNB1, CCNB2, CCNH, CDC25A, CDC25B, CDC25C, CDK1, CDK2, CDK7, FOXM1, FZR1, HJURP, LCMT1, MIS18BP1, MNAT1, OBI1, PKMYT1, PLK1, PPME1, PPP2CA, PPP2CB, PPP2R1A, PPP2R1B, PPP2R2A, PPP2R3B, SGO1, TICRR, WEE1, XPO1